Relations of Homo sapiens ATP6V1H in HumanCyc, through Pathway Commons
Pathway Commons derived these pairs by rule from the database's reactions. Any PMIDs belong to those reactions, and may not test the pair.

ATP6V1H catalyses a step that follows the step catalysed by AK1 [PMID 40615, 9572882, 9916796, 10888887, 11912132, 17662945 and 3 more]; AK2 [PMID 9572882, 9916796, 10888887, 18157129, 18632794, 19113919]; AK3 [PMID 9572882, 9916796, 10888887, 18157129, 18632794, 19113919]; AK4 [PMID 9572882, 9916796, 10888887, 18157129, 18632794, 19113919]; AK5 [PMID 9572882, 9916796, 10215863, 10888887, 18157129, 18632794 and 1 more]; AK7 [PMID 9572882, 9916796, 10888887, 18157129, 18632794, 19113919]; AK8 [PMID 9572882, 9916796, 10888887, 18157129, 18632794, 19113919]; DNM1 [PMID 9572882, 9916796, 10888887, 18157129, 18632794, 19113919]; DNM1L [PMID 9572882, 9916796, 10888887, 18157129, 18632794, 19113919]; DNM2 [PMID 9572882, 9916796, 10888887, 18157129, 18632794, 19113919]; DNM3 [PMID 9572882, 9916796, 10888887, 18157129, 18632794, 19113919]; GUK1 [PMID 177353, 211390, 6248551, 8663313, 9572882, 9916796 and 5 more]; LHPP [PMID 9572882, 9916796, 10888887, 18157129, 18632794, 19113919]; LSG1 [PMID 9572882, 9916796, 10888887, 18157129, 18632794, 19113919]; MTG1 [PMID 9572882, 9916796, 10888887, 18157129, 18632794, 19113919]; NADK [PMID 9572882, 9916796, 10888887, 11594753, 18157129, 18632794 and 1 more]; NAXD [PMID 9572882, 9916796, 10888887, 18157129, 18632794, 19113919 and 1 more]; NME1 [PMID 9572882, 9916796, 9924799, 10224039, 10888887, 12628346 and 3 more]; NME2 [PMID 9572882, 9916796, 9924799, 10224039, 10888887, 12628346 and 3 more]; NME2P1 [PMID 9572882, 9916796, 10888887, 18157129, 18632794, 19113919]; NME3 [PMID 9572882, 9916796, 10224039, 10888887, 12628346, 18157129 and 2 more]; NME4 [PMID 9098850, 9572882, 9916796, 10224039, 10888887, 12628346 and 3 more]; NME5 [PMID 9572882, 9916796, 10224039, 10888887, 12628346, 18157129 and 2 more]; NME6 [PMID 9572882, 9916796, 10224039, 10888887, 12628346, 18157129 and 2 more]; NME7 [PMID 9572882, 9916796, 10224039, 10888887, 12628346, 18157129 and 2 more].
ATP6V1H catalyses a step that follows the step catalysed by NOCT [PMID 9572882, 9916796, 10888887, 18157129, 18632794, 19113919 and 1 more]; NTPCR [PMID 9572882, 9916796, 10888887, 17291528, 18157129, 18632794 and 1 more]; PPA1 [PMID 9572882, 9916796, 10888887, 18157129, 18632794, 19113919]; PPA2 [PMID 9572882, 9916796, 10888887, 18157129, 18632794, 19113919]; PRUNE1 [PMID 9572882, 9916796, 10888887, 18157129, 18632794, 19113919].
ATP6V1H catalyses a step that precedes the step catalysed by ADCY1 [PMID 9572882, 9916796, 10888887, 18157129, 18632794, 19113919]; ADCY10 [PMID 9572882, 9916796, 10888887, 18157129, 18632794, 19113919]; ADCY2 [PMID 9572882, 9916796, 10888887, 18157129, 18632794, 19113919]; ADCY3 [PMID 9572882, 9916796, 10888887, 18157129, 18632794, 19113919]; ADCY4 [PMID 9572882, 9916796, 10888887, 18157129, 18632794, 19113919]; ADCY5 [PMID 9572882, 9916796, 10888887, 18157129, 18632794, 19113919]; ADCY6 [PMID 9572882, 9916796, 10888887, 18157129, 18632794, 19113919]; ADCY7 [PMID 9572882, 9916796, 10888887, 18157129, 18632794, 19113919]; ADCY8 [PMID 9572882, 9916796, 10888887, 18157129, 18632794, 19113919]; ADCY9 [PMID 9572882, 9916796, 10888887, 18157129, 18632794, 19113919]; CGAS [PMID 9572882, 9916796, 10888887, 18157129, 18632794, 19113919 and 1 more]; ENTPD1 [PMID 8529670, 8955160, 9572882, 9916796, 10888887, 18157129 and 2 more]; ENTPD3 [PMID 9572882, 9916796, 10888887, 18157129, 18632794, 19113919]; ENTPD8 [PMID 9572882, 9916796, 10888887, 18157129, 18632794, 19113919]; NADK [PMID 9572882, 9916796, 10888887, 11594753, 18157129, 18632794 and 1 more]; NME1 [PMID 9572882, 9916796, 9924799, 10224039, 10888887, 12628346 and 3 more]; NME2 [PMID 9572882, 9916796, 9924799, 10224039, 10888887, 12628346 and 3 more]; NME2P1 [PMID 9572882, 9916796, 10888887, 18157129, 18632794, 19113919]; NME3 [PMID 9572882, 9916796, 10224039, 10888887, 12628346, 18157129 and 2 more]; NME4 [PMID 9098850, 9572882, 9916796, 10224039, 10888887, 12628346 and 3 more]; NME5 [PMID 9572882, 9916796, 10224039, 10888887, 12628346, 18157129 and 2 more]; NME6 [PMID 9572882, 9916796, 10224039, 10888887, 12628346, 18157129 and 2 more]; NME7 [PMID 9572882, 9916796, 10224039, 10888887, 12628346, 18157129 and 2 more]; OAS1 [PMID 3753689, 9572882, 9916796, 10888887, 18157129, 18632794 and 1 more]; OAS2 [PMID 3350819, 9572882, 9916796, 10888887, 18157129, 18632794 and 1 more].
ATP6V1H catalyses a step that precedes the step catalysed by OAS3 [PMID 3350819, 9572882, 9880533, 9916796, 10888887, 18157129 and 2 more].